Curated chemical-gene interactions, Comparative Toxicogenomics Database
Organism: Danio rerio

Interactions in context:
- the compound affects the reaction [Cyclosporine affects the reaction [Ketamine results in increased expression of CYP3A65 mRNA]] (PMID 28569378)
- the compound inhibits the reaction [Cyclosporine results in increased expression of CYP3A65 mRNA] (PMID 28569378)
- the compound inhibits the reaction [Ketamine results in increased expression of CYP3A65 mRNA] (PMID 28569378)

Effects on cell and tissue processes:
- the compound inhibits the reaction [[Ketamine co-treated with Verapamil] affects developmental process], in Embryo, Nonmammalian, Tail (PMID 27191126)
- the compound inhibits the reaction [[Ketamine co-treated with Verapamil] affects developmental process], in Embryo, Nonmammalian, Pericardium (PMID 27191126)
- the compound inhibits the reaction [[Cyclosporine co-treated with Ketamine] affects embryo development], in Body Regions (PMID 28569378)
- the compound inhibits the reaction [[Cyclosporine results in increased susceptibility to Ketamine] which affects embryo development], in Body Regions (PMID 28569378)
- the compound inhibits the reaction [Ketamine affects embryo development], in Body Regions (PMID 28569378)
- [ciglitazone affects lipid metabolic process] which results in increased abundance of the compound, in Blastula (PMID 31385694)
- [Cadmium affects metabolic process] which results in decreased abundance of the compound, in Intestines (PMID 39288879)
- [[Cadmium co-treated with [Polypropylenes results in increased abundance of Microplastics]] affects metabolic process] which results in decreased abundance of the compound, in Intestines (PMID 39288879)
- [[Cadmium co-treated with [Polyvinyl Chloride results in increased abundance of Microplastics]] affects metabolic process] which results in decreased abundance of the compound, in Intestines (PMID 39288879)
- [[Polypropylenes results in increased abundance of Microplastics] which affects metabolic process] which results in decreased abundance of the compound, in Intestines (PMID 39288879)
- [[Polyvinyl Chloride results in increased abundance of Microplastics] which affects metabolic process] which results in decreased abundance of the compound, in Intestines (PMID 39288879)
- the compound inhibits the reaction [[Verapamil co-treated with Ketamine] affects multicellular organismal water homeostasis], in Embryo, Nonmammalian, Pericardial Fluid (PMID 27191126)
- the compound inhibits the reaction [[8-(N,N-diethylamino)octyl-3,4,5-trimethoxybenzoate co-treated with Verapamil] affects regulation of heart rate], in Embryo, Nonmammalian (PMID 27191126)
- the compound inhibits the reaction [[8-(N,N-diethylamino)octyl-3,4,5-trimethoxybenzoate co-treated with Verapamil co-treated with Ketamine] affects regulation of heart rate], in Embryo, Nonmammalian (PMID 27191126)
- the compound inhibits the reaction [8-(N,N-diethylamino)octyl-3,4,5-trimethoxybenzoate promotes the reaction [Ketamine affects regulation of heart rate]], in Embryo, Nonmammalian (PMID 27191126)
- the compound inhibits the reaction [Ketamine affects regulation of heart rate], in Embryo, Nonmammalian (PMID 27191126)
- the compound inhibits the reaction [Verapamil affects regulation of heart rate], in Embryo, Nonmammalian (PMID 27191126)
- the compound inhibits the reaction [[Verapamil co-treated with Ketamine] affects regulation of heart rate], in Embryo, Nonmammalian (PMID 27191126)
- oligomycin A inhibits the reaction [the compound inhibits the reaction [Ketamine affects regulation of heart rate]], in Embryo, Nonmammalian (PMID 27191126)
- oligomycin A inhibits the reaction [the compound inhibits the reaction [[Verapamil co-treated with Ketamine] affects regulation of heart rate]], in Embryo, Nonmammalian (PMID 27191126)

Compound: Acetylcarnitine (MeSH D000108)
